Events in order:
1. Molecular initiating event: Thyroperoxidase, Inhibition [molecular level]
2. Key event: Thyroid hormone synthesis, Decreased [cellular level]
3. Key event: Thyroxine (T4) in serum, Decreased [tissue level]
4. Key event: Decreased, Triiodothyronine (T3) [tissue level]
5. Key event: Altered, retinal layer structure [tissue level]
6. Key event: Altered, Visual function [organ level]
7. Adverse outcome: Increased Mortality [population level]
8. Adverse outcome: Decrease, Population growth rate [population level]

Causal links:
- Thyroperoxidase, Inhibition leads to Thyroid hormone synthesis, Decreased (adjacent, evidence high, quantitative understanding moderate)
- Thyroid hormone synthesis, Decreased leads to Thyroxine (T4) in serum, Decreased (adjacent, evidence moderate, quantitative understanding moderate)
- Thyroxine (T4) in serum, Decreased leads to Decreased, Triiodothyronine (T3) (adjacent, evidence moderate, quantitative understanding moderate)
- Decreased, Triiodothyronine (T3) leads to Altered, retinal layer structure (adjacent, evidence moderate, quantitative understanding low)
- Altered, retinal layer structure leads to Altered, Visual function (adjacent, evidence high, quantitative understanding low)
- Altered, Visual function leads to Increased Mortality (adjacent, evidence moderate, quantitative understanding low)
- Increased Mortality leads to Decrease, Population growth rate (adjacent, evidence moderate, quantitative understanding moderate)
- Thyroperoxidase, Inhibition leads to Thyroxine (T4) in serum, Decreased (non-adjacent, evidence high, quantitative understanding moderate)

Prototypical stressors: Propylthiouracil (CAS 51-52-5); Methimazole (CAS 60-56-0)

Taxa (evidence): zebrafish (high)
Life stages: Embryo (high), Larvae (high)
Sex: Unspecific (moderate)

Name: Thyroperoxidase inhibition leading to altered visual function via altered retinal layer structure
Adverse outcome pathway 363, AOP-Wiki. Short name: TPOi retinal layer structure
OECD status: Under Review

Abstract:
Visual function is particularly important for survival, especially of developing life stages. Some chemicals, including thyroid hormone system disrupting chemicals (THSDCs), can impair eye development. The chain of events, from the molecular interaction of thyroid hormone system disruption (THSD) to the consequences at the level of vision, is not yet fully understood. The development of this AOP aims to contribute to filling these gaps and investigates how inhibition of the enzyme thyroperoxidase and resulting changes in thyroid hormone(TH) levels can lead to effects on the retinal layers and subsequently at the population level.
The focus of this AOP is on fish, as the largest amount of data is available for this taxonomic group. Data obtained with a variety of different techniques to induce or mimick TH synthesis disruption have been included (addressing KE 227: "Decreased thyroid hormone synthesis"), for example, exposure to THSDCs, generation of transgenic or mutant fish, microinjection, morpholino knockdown, thyroid ablation, etc. The resulting changes in hormone levels have been studied (KE 281: "Decreased thyroxine (T4) in serum" , KE 1003: "Decreased triiodothyronine (T3)"), as well as changes in the retinal layers (KE 1877: "Altered retinal layer structure"). These include e.g. cell size, cell layer structure, organisation and number of photoreceptors, pigmentation and information on morphological changes (e.g. cell shapes). At a higher level of biological organization, physiological and behavioural changes were investigated (AO 1643: "Altered visual function"), including e.g. optokinetic response, optomotor response, light response, etc. The present AOP is closely linked to AOPs 155-159 on THSD leading to impaired swim bladder inflation in fish, as well as AOP 297 on retinoic acid effects on eye development.

Background:
This AOP is based on data derived from several extensive literature searches. First, data was collected on different biological levels: Results at the molecular level, data on hormone levels, data on the tissue level and on the behavioural/physiological level. In a next step, KEs and KERs were identified and defined and a more detailed search was initiated. While initially an AOP network including several different effects on eye development was considered, in a next step AOP 363 was selected and further refined, and again an intensive and very detailed final literature search was conducted. The search for bibliographic data was conducted online in "pubmed", "sciencedirect/Scopus" and "Web of Science". The initial search terms were: "(zebra-)fish", "eye development", "retina", "thyroid/hormone disorders", "visual behavio(u)r", "photoreceptors" and combinations of these terms. A very detailed manual search followed for the various KEs and KERs. Not only articles on chemical exposure of different animals were considered, but also more basic studies using other THSD induction techniques such as transgenic or mutant fish, microinjection, morpholino oligonucleotides, thyroidectomy, etc. The range of data that was assessed is wide, from gene expression and hormone levels to physiological and behavioural changes in different animals. In total, around 120 articles from this structured search were analysed in terms of experimental design and information on different biological levels. The majority of literature used fish, especially zebrafish (85%), which is why this AOP focuses on fish, but it can probably be applied to other vertebrate species as well.

Evidence for chemical initiation (Thyroperoxidase, Inhibition):
There is a wealth of information on the inhibition of TPO by drugs such as MMI and PTU, as well as environmental xenobiotics. In the landmark paper on TH system disruption by environmental chemicals, Brucker-Davis (1998) identified environmental chemicals that depressed TH synthesis by inhibiting TPO. Hurley (1998) listed TPO as a major target for thyroid tumor inducing pesticides. More recent work has tested over 1000 chemicals using a high-throughput screening assay (Paul-Friedman et al., 2016).

Regulatory relevance (Increased Mortality):
Increased mortality is one of the most common regulatory assessment endpoints, along with reduced growth and reduced reproduction.

Regulatory relevance (Decrease, Population growth rate):
Maintenance of sustainable fish and wildlife populations (i.e., adequate to ensure long-term delivery of valued ecosystem services) is a widely accepted regulatory goal upon which risk assessments and risk management decisions are based.

Domain of applicability:
Taxonomic applicability:
​​​​​​​According to the evaluation of the empirical taxonomic domain of applicability (tDOA) of an adverse outcome pathway network for thyroid hormone system disruption (THSD) by Haigis et al., 2023, the level of confidence for a linkage between TPO inhibition and reduced thyroid hormone (TH) levels as well as for a linkage between THSD and altered visual function in general, was considered high for mammals and fish and moderate for amphibians. In addition, the level of confidence was considered moderate for birds for a linkage between THSD and altered visual function. This was supported by structural protein conservation analysis by Lalone et al., 2018 and Haigis et al., 2023. Structural protein conservation of mammalian, fish, amphibian, reptilian and avian TPO was found compared to the human (Homo sapiens) protein target using the U.S. Environmental Protection Agency’s Sequence Alignment to Predict Across Species Susceptibility (SeqAPASS v6.0; seqapass.epa.gov/seqapass/) tool, while acknowledging the potential existence of interspecies differences in conservation. No empirical evidence linking TPO inhibition to THSD was found for reptiles and birds. Furthermore, no empirical evidence linking THSD to altered visual function was found for reptiles, but this taxon is considered part of the plausible tDOA based on the evaluation by Haigis et al., 2023. Scientific inference and the consideration of structural/functional conservation of organs, systems and pathways indicate that altered visual function can plausibly be measured and is plausibly linked to THSD.
What follows is a summary of evidence available on the taxonomic domain of applicability of specific parts of the AOP:
The weight of evidence supporting the first linkage of this AOP between the MIE, TPO inhibition, and the KE of decreased TH synthesis, is strong and supported by more than three decades of research in animals including humans. Several papers have measured alterations in TPO and subsequent effects on TH synthesis (Cooper et al., 1982; Cooper et al., 1983; Divi and Doerge, 1994).
Also for the next KER, it is widely accepted that TPO inhibition leads to declines in serum T4 levels in adult mammals. Strong qualitative and quantitative relationships exist between reduced TH synthesis and reduced serum T4 (Ekerot et al., 2013; Degon et al., 2008; Cooper et al., 1982; 1983; Leonard et al., 2016; Zoeller and Tan, 2007). Nevertheless, while a majority of the empirical evidence comes from work with laboratory rodents, there is a large amount of supporting data from humans (with anti-hyperthyroidism drugs including propylthiouracil and methimazole), some amphibian species (e.g., frog), fish species (e.g., zebrafish and fathead minnow), and some avian species (e.g, chicken) (Cooper et al. (1982; 1983); Hornung et al. (2010); Van Herck et al. (2013); Paul et al. (2013); Nelson et al. (2016); Alexander et al. (2017); Stinckens et al. (2020)).
Although the following KER (T4 in serum decreased leads to Triiodothyronine (T3) decreased) is also plausibly applicable across vertebrates, variation can be expected due to feedback/compensatory mechanisms that can also differ across species. In zebrafish and fathead minnow, several studies reported the evidence for a relationship between whole body T4 and T3 levels (Nelson et al., 2016; Stinckens et al., 2020, Wang et al., 2020).
The linkage between the MIE, decreased T3, and the KE of altered retinal layer structure, is evident in the different vertebrate classes. There is ample evidence that THs have an influence on the development of the retinal layer structure. Although there are some differences in eye structure between species, it is known that the retina follows the typical organisation of vertebrates. Within vertebrates, it consists of several layers such as the retinal pigment epithelium (RPE), photoreceptors, neurons and choroid. It is plausible to assume that TH levels are important for healthy eye development in all vertebrates.
TH receptors have a general function in different cell types of the vertebrate retina, they mediate specific events in retinal and photoreceptor development. The decrease of TH levels can lead to disturbances of the retinal layers, as shown by studies in various vertebrates such as fish species, rats, mice and humans (Baumann (2016), Komoike et al. (2013), Besson et al. (2020), Gamborino (2000), Houbrechts (2016), (Li et al. 2012)). In humans, hypothyroidism is also linked to impaired color vision (Racheva et al., 2020).
Life stage applicability:
This AOP considers effects of TPO inhibitors on the development of the retina during the embryo and larval life stage. In order to more specifically evaluate the life stage applicability of the impact of TPO inhibition on retinal layer structure and visual function leading to increased mortality, the timing of the ontogeny of the target organ needs to be matched to the timing of the ontogeny of the HPT-axis. Fish, amphibians and birds develop externally and rely on maternally transferred THs and TH machinery during the earliest stages of embryonic development. The first thyroid follicles in zebrafish appear around 55 hpf and endogenous T4 production has been observed at 72 hpf (Walter and others 2019). Since TPO is principally located in the thyroid follicles and responsible for the synthesis of TH which are released to circulation, important impacts on thyroidal TH synthesis due to TPO inhibition are not expected before 72 hpf. This hypothesis is in line with the observation that inflation of the posterior chamber of the swim bladder appears to be unaffected by TPO inhibition in zebrafish and fathead minnow (Nelson and others 2016; Stinckens and others 2016). We therefore hypothesize that effects on the retina are caused between activation of embryonic TH synthesis (around 72 hpf) and 5 dpf. In zebrafish, chemically-induced adverse effects on retinal layer structure are typically observed at 96 or 120 hpf. By 60 hpf, the different layers of the retina can be distinguished (Morris and Fadool 2005; Schmitt and Dowling 1999) but differentiation and maturation required for a functional retina continues until well beyond 84 hpf (Raymond and others 1995). For example, the first proper optokinetic response occurs around 4 dpf (Cohen et al., 2022). Based on these arguments, we identify early (< 72 hpf) processes that may not be (highly) sensitive to TPO inhibition and late (> 72 hpf) embryonic processes that are sensitive to TPO inhibition. Early processes can however be sensitive to other mechanisms of TH system disruption that impact on maternal THs, including deiodinase inhibition, since deiodinases are required to activate maternal T4 (Stinckens et al., 2016). While manu of the studies listed as evidence in this AOP are in line with this hypothesis, some studies raise uncertainties. For example, Reider and Connaughton (2014) observed reduction of ganglion cell layer thickness after exposing zebrafish embryos to MMI until 66 hpf and raising them afterwards in clean water until 72 hpf. It should be noted that there is still uncertainty about the exact timing of the activation of TH synthesis. The time window between 48 and 72 hpf has not been studied yet. Maternally transferred mRNA coding for TPO and NIS, as well as embryonic expression of thyroglobulin (Vergauwen et al., 2018) and the presence of the first thyroid follicle could allow for the start of TH synthesis between 55 and 72 hpf and therefore a corresponding sensitivity of developmental processes to TPO inhibition in this period.
There are potential, alternative pathways that may lead to altered retinal layer structure and that are not the subject of this AOP. For example, TPO expression has been observed locally in the eyes of mice (Li and others 2012), suggesting a potential role of local TH synthesis in eye development before the thyroid follicles become active. This process could be sensitive to TPO inhibition. There is currently insufficient information to evaluate this hypothesis. Among others, it is not clear whether TH synthesis can take place in the absence of a follicular epithelium. Additionally, TH-independent pathways may contribute to the impact on the retinal layer structure. For example, Komoike et al. (2013) suggested TH-independent apoptosis and Li et al. (2012) hypothesized that the inhibition of peroxidase activity in general could disrupt the formation of the extracellular matrix. Finally, TH system disruptors often act on multiple targets simultaneously, potentially affecting retinal layer structure through different TH dependent pathways (e.g., TPO and deiodinase inhibition by propylthiouracil).
Mammals on the other hand continuously receive maternal THs via the placenta during embryonic development. Therefore, exposure to inhibitors of TH synthesis is expected to have an effect on the earliest phases of embryonic development by inhibiting maternal TH synthesis (Klein and Mitchell, 1999; Klein et al., 2001, Elred et al. 2018).
Taken together, there is strong support for applicability of the current AOP to embryo-larval/embryo-foetal stages of vertebrates. Since the term 'eleutheroembryo' (stage starting at hatching and ending with free-feeding fish) is not applicable to all vertebrates, the terms 'embryo' and 'larvae' were selected to reflect this.
Sex applicability:
Fish species have different patterns of gonadal differentiation. Many species are undifferentiated gonochorists (e.g., zebrafish, fathead minnows), in which an indifferent gonad first develops into an ovary-like gonad which then further differentiates into either a mature ovary or a testis (Maack and Segner, 2003). Other fish species such as medaka are differentiated gonochorists where the indifferent gonad develops directly into an ovary or a testis. In both cases, in the early life stages in which the eyes develop, the gonads have not yet started to differentiate. For example, in zebrafish the eyes develop in the first 5 days of development and the gonads differentiate in the period around 20-50 dpf. In species such as zebrafish, even sex determination has not occurred by the time the eyes develop, since it is dependent on environmental factors. This means that in the life stages of interest for this AOP (embryo-larval), sex has not been established yet nor has gonad differentiation started. Therefore, sex is not assumed to be an important factor in determining the effect of TPO inhibitors on retinal structure development.
This does however not preclude the occurrence of sex dependent changes in eye structure during later life after gonadal differentiation. For example, Chen et al. (2018) exposed marine medaka to perfluorobutane sulfonate (PFBS) for an entire life cycle and this resulted in sex-dependent changes in eye water content and neurotransmitter levels in the eyes.

Essentiality of the key events:
Essentiality means that a stressor can activate an AOP and its various KEs, and that cessation of this stressor can prevent this activation or lead to a recovery of the adverse effects. Certain studies, such as gene knockdown, recovery or knockout experiments, have been reviewed to evaluate this. Evidence for essentiality in this AOP can be classified as high. Direct evidence from specifically designed experimental studies illustrating essentiality is available for several KEs in the AOP. Especially the evidence of essentiality of decreased T3 levels for effects on the eyes is very important and strongly supports this AOP.

Weight of evidence:
- Biological plausibility:
Most of the KERs (309, 305, 366, 2374, 2375, 2013) were found to be highly biologically plausible. For example, TPO is known to be a key enzyme of the TH system and plays an important role in controlling important functions such as neuronal development, including eye development. Similarly, the thyroid hormone T4 is known to be activated to T3 by DIOs in the liver and other organs. Both T3 and T4 are present during retinal development (Roberts and others 2006), and key components such as DIOs (Heijlen and others 2013; summarized by Viets and others 2016), TH receptors (Gan and Flamarique 2010), and TPO (Li and others 2012) are also expressed in the vertebrate retina during retinal development. However, there are compensatory mechanisms that limit the impact on T3 levels, possibly through increased deiodinase activity or other feedback or compensatory mechanisms, as well as some gaps in knowledge. Therefore, the biological plausibility of KER 2038 and 2373 was determined to be moderate.
- Empirical support is moderate for most KERs in the AOP and low for the most upstream KERs.
- Overall WoE ranges from moderate to high. As prescribed by the User's handbook, biological plausibility was given slightly more weight in this decision compared to empirical evidence.

Known modulating factors:
Modulating Factor (MF) | Influence or Outcome | KER(s) involved
| |

Quantitative considerations:
The difficulties in generating quantitative data for this AOP may be due to the fact that both decreased and increased T3 levels affect the development of retinal structure, confirming that this process is under strict control of balanced TH levels, but also making it difficult to describe the quantitative relationship between T3 levels and altered retinal structure (Stinckens et al., 2020).
However, the combinations of some studies show some correlations: For example, the study by Rehberger et al. (2018) shows a decrease in T3 and T4 with increasing PTU concentration in zebrafish embryos, Baumann et al. (2016) found both retinal malformations and behavioural abnormalities due to impaired visual performance in larvae at these concentrations (and at much higher concentrations). Baumann et al. (2016) also showed a correlation between increased TPO gene expression (measured as a fold change) and decreased RPE diameter with increasing PTU exposure in 5 dpf zebrafish.
There is quantitative data on KER1 (TPO, inhibition (KE 279) results in TH synthesis, reduced (KE 277), also. For example, Hassan et al (2017) quantified TH synthesis blocked by PTU and MMI in an in vitro TPO inhibition study to predict TH concentrations in rat serum. Similarly, Fisher et al. (2013) modelled the effect of TPO inhibition on serum TH concentrations during early development in rats. Haselman et al. (2020), in Xenopus laevis, demonstrated the temporal profiles of thyroid iodotyrosines (MIT/DIT) and iodothyronines (T4/T3), the products of TPO activity, after exposure to three different model TPO inhibitors (MMI, PTU, MBT) at different concentrations.

Potential applications:
THSDCs are increasingly recognized as a serious environmental problem for aquatic species, as well as for humans. Especially the THSD effects on (neuro-)developmental processes pose a risk to different vertebrate species. The current framework for assessment of THSD effects is separated between human and environmental health, and in the latter, it is restricted to amphibians. The implementation of thyroid-related endpoints into test guidelines using fish is urgently needed and is currently being addressed in different EU-funded research projects (Holbech et al., 2020) and in project 2.64 of the OECD TG work plan, “Inclusion of thyroid endpoints in OECD fish Test Guidelines”. Moreover, this testing gap has been recognized by OECD VMG-Eco in 2016 at two EU workshops, “Setting Priorities for Further Development and Validation of Test Methods and Testing Approaches'' and “Supporting the Organization of a Workshop on Thyroid Disruption” in 2017.
The present AOP provides strong evidence that eye development represents a very promising endpoint that could be implemented into existing OECD test guidelines that cover developmental phases of fish, such as the Fish Embryo Acute Toxicity (FET) test (OECD TG 236), the Fish Early Life Stage Toxicity (FELS) Test (OECD TG 210) and the Fish Sexual Development Test (FSDT, OECD TG 234). Especially the FET seems to be well suited for implementation of histopathological analyses of retinal structures for the detection of cellular changes that will ultimately result in decreased visual capacities and fitness impairment of exposed larvae. Combined with mechanistic analyses, such as gene expression or TH level measurements, a modified FET for detection of THSD in fish seems very promising for future THSD testing with fish. A major advantage is that a large part of the proposed endpoints in zebrafish can be assessed in embryonic life stages, which are considered “non-protected” alternatives to animal testing.
Consequently, based on AOP 363, together with other AOPs linking THSD to visual function that are under development (AOP 364, 365), we provide evidence that fish eye development, with focus on morphological and structural alterations, can be included as apical endpoint into fish endocrine disruption test guidelines for THSD. However, the TH-specificity of eye-related endpoints should be examined, since other signaling pathways, such as the estrogenic, retinoid, IGF-1 and aryl hydrocarbon receptor, can also affect eye development (Molla et al., 2019; Chen et al., 2020). Consequently, measurement of TH levels or performance of thyroid histopathology are required to support the causal link between the THSD mechanism and the observed effects in the eyes.

References:
References
Antonica, F., Kasprzyk, D. F., Opitz, R., Iacovino, M., Liao, X. H., Dumitrescu, A. M., Refetoff, S., Peremans, K., Manto, M., Kyba, M., & Costagliola, S. (2012). Generation of functional thyroid from embryonic stem cells. Nature, 491(7422), 66–71.https://doi.org/10.1038/nature11525
Axelstad, M., Hansen, P. R., Christiansen, S., Kiersgaard, M. K., Nellemann, C., & Hass, U. (2008). Effects of developmental exposure to UV-filter octyl-methoxycinnamate (OMC) on rat offspring. Reproductive Toxicology, 26(1), 57. https://doi.org/10.1016/j.reprotox.2008.05.004
Bagci, E., Heijlen, M., Vergauwen, L., Hagenaars, A., Houbrechts, A. M., Esguerra, C. V., Blust, R., Darras, V. M., & Knapen, D. (2015). Deiodinase knockdown during early zebrafish development affects growth, development, energy metabolism, motility and phototransduction. PLoS ONE, 10(4), 1–22. https://doi.org/10.1371/journal.pone.0123285
Baumann L, Ros A, Rehberger K, Neuhauss SCF, Segner H. 2016. Thyroid disruption in zebrafish (danio rerio) larvae: Different molecular response patterns lead to impaired eye development and visual functions. Aquatic Toxicology. 172:44-55.
Baumann, L., Segner, H., Ros, A., Knapen, D., & Vergauwen, L. (2019). Thyroid Hormone Disruptors Interfere with Molecular Pathways of Eye Development and Function in Zebrafish. International Journal of Molecular Sciences, 20(7), 1543. https://doi.org/10.3390/ijms20071543
Besson, M., Feeney, W. E., Moniz, I., François, L., Brooker, R. M., Holzer, G., Metian, M., Roux, N., Laudet, V., & Lecchini, D. (2020). Anthropogenic stressors impact fish sensory development and survival via thyroid disruption. Nature Communications, 11(1). https://doi.org/10.1038/s41467-020-17450-8
Bhumika, S., & Darras, V. M. (2014). Role of thyroid hormones in different aspects of nervous system regeneration in vertebrates. General and Comparative Endocrinology, 203, 86–94. https://doi.org/10.1016/j.ygcen.2014.03.017
Chen, X., Walter, K. M., Miller, G. W., Lein, P. J., & Puschner, B. (2018). Simultaneous quantification of T4, T3, rT3, 3,5-T2 and 3,3′-T2 in larval zebrafish (Danio rerio) as a model to study exposure to polychlorinated biphenyls. Biomedical Chromatography, 32(6), 1–10. https://doi.org/10.1002/bmc.4185
Chen, Z., Cai, A., Zheng, H., Huang, H., Sun, R., Cui, X., Ye, W., Yao, Q., Chen, R., & Kou, L. (2020). Carbidopa suppresses prostate cancer via aryl hydrocarbon receptor-mediated ubiquitination and degradation of androgen receptor. Oncogenesis, 9(5). https://doi.org/10.1038/s41389-020-0236-x
Cohen, A., Popowitz, J., Delbridge-Perry, M., Rowe, C. J., & Connaughton, V. P. (2022). The Role of Estrogen and Thyroid Hormones in Zebrafish Visual System Function. Frontiers in Pharmacology, 13. https://doi.org/10.3389/fphar.2022.837687
Cooke, P. S. (1996). Thyroid hormone and the regulation of testicular development. Animal Reproduction Science, 42(1–4), 333–341. https://doi.org/10.1016/0378-4320(96)01489-3
COOPER, D. S., KIEFFER, D., HALPERN, R., SAXE, V., MOVER, H., MALOOF, F., & RIDGWAY, E. C. (1983). Propylthiouracil (PTU) Pharmacology in the Rat,II. Effects of PTU on Thyroid Function*. Endocrinology, 113(3), 921–928. https://doi.org/10.1210/endo-113-3-921
COOPER, D. S., KIEFFER, J. D., SAXE, V., MOVER, H., MALOOF, F., & RIDGWAY, E. C. (1984). Methimazole Pharmacology in the Rat: Studies Using a Newly Developed Radioimmunoassay for Methimazole*. Endocrinology, 114(3), 786–793. https://doi.org/10.1210/endo-114-3-786
Crofton, K. M., Kodavanti, P. R. S., Derr-Yellin, E. C., Casey, A. C., & Kehn, L. S. (2000). PCBs, thyroid hormones, and ototoxicity in rats: Cross-fostering experiments demonstrate the impact of postnatal lactation exposure. Toxicological Sciences, 57(1), 131–140. https://doi.org/10.1093/toxsci/57.1.131
Degon, M., Chipkin, S. R., Hollot, C. V., Zoeller, R. T., & Chait, Y. (2008). A computational model of the human thyroid. Mathematical Biosciences, 212(1), 22–53. https://doi.org/10.1016/j.mbs.2007.10.009
Divi, R. L., & Doerge, D. R. (1994). Mechanism-Based Inactivation of Lactoperoxidase and Thyroid Peroxidase by Resorcinol Derivatives. Biochemistry, 33(32), 9668–9674. https://doi.org/10.1021/bi00198a036
Duval, M. G., & Allison, W. T. (2018). Photoreceptor progenitors depend upon coordination of gdf6a, thrβ, and tbx2b to generate precise populations of cone photoreceptor subtypes. Investigative Ophthalmology and Visual Science, 59(15), 6089–6101. https://doi.org/10.1167/iovs.18-24461
Ekerot, P., Ferguson, D., Glämsta, E.-L., Nilsson, L. B., Andersson, H., Rosqvist, S., & Visser, S. A. G. (2013). Systems Pharmacology Modeling of Drug-Induced Modulation of Thyroid Hormones in Dogs and Translation to Human. Pharmaceutical Research, 30(6), 1513–1524. https://doi.org/10.1007/s11095-013-0989-4
Eldred, K. C., Hadyniak, S. E., Hussey, K. A., Brenerman, B., Zhang, P.-W., Chamling, X., Sluch, V. M., Welsbie, D. S., Hattar, S., Taylor, J., Wahlin, K., Zack, D. J., & Johnston, R. J. (2018). Thyroid hormone signaling specifies cone subtypes in human retinal organoids. Science, 362(6411). https://doi.org/10.1126/science.aau6348
Fisher, J. W., Li, S., Crofton, K., Zoeller, R. T., McLanahan, E. D., Lumen, A., & Gilbert, M.E. (2013). Evaluation of iodide deficiency in the lactating rat and pup using a biologically based dose-response model. Toxicological Sciences, 132(1), 75–86. https://doi.org/10.1093/toxsci/kfs336
Gamborino, M. J., Sevilla-Romero, E., Muñoz, A., Hernández-Yago, J., Renau-Piqueras, J., & Pinazo-Durán, M. D. (2001). Role of thyroid hormone in craniofacial and eye development using a rat model. Ophthalmic Research,33(5), 283–291. https://doi.org/10.1159/000055682
Gan, K. J., & Flamarique, I. N. (2010). Thyroid hormone accelerates opsin expression during early photoreceptor differentiation and induces opsin switching in differentiated TRα-expressing cones of the salmonid retina. Developmental Dynamics, 239(10), 2700–2713. https://doi.org/10.1002/dvdy.22392
Goldey, E. S., Kehn, L. S., Rehnberg, G. L., & Crofton, K. M. (1995). Effects of Developmental Hypothyroidism on Auditory and Motor Function in the Rat. Toxicology and Applied Pharmacology, 135(1), 67–76. https://doi.org/10.1006/taap.1995.1209
Haigis A-C., Vergauwen L., LaLone C.A., Villeneuve D.L., O'Brien J.M., Knapen D. (2023). Cross-species applicability of an adverse outcome pathway network for thyroid hormone system disruption. Toxicol Sci. 195, 1-27.
Haselman, J. T., Olker, J. H., Kosian, P. A., Korte, J. J., Swintek, J. A., Denny, J. S., Nichols, J. W., Tietge, J. E., Hornung, M. W., & Degitz, S. J. (2020). Targeted Pathway-based In Vivo Testing Using Thyroperoxidase Inhibition to Evaluate Plasma Thyroxine as a Surrogate Metric of Metamorphic Success in Model Amphibian Xenopus laevis. Toxicological Sciences, 175(2), 236–250. https://doi.org/10.1093/toxsci/kfaa036
Hassan, I., El-Masri, H., Kosian, P. A., Ford, J., Degitz, S. J., & Gilbert, M. E. (2017). Neurodevelopment and Thyroid Hormone Synthesis Inhibition in the Rat: Quantitative Understanding Within the Adverse Outcome Pathway Framework. Toxicological Sciences, 160(1), 57–73. https://doi.org/10.1093/toxsci/kfx163
Heijlen, M., Houbrechts, A. M., & Darras, V. M. (2013). Zebrafish as a model to study peripheral thyroid hormone metabolism in vertebrate development. General and Comparative Endocrinology, 188(1), 289–296. https://doi.org/10.1016/j.ygcen.2013.04.004
Hill, R. N., Crisp, T. M., Hurley, P. M., Rosenthal, S. L., & Singh, D. v. (1998). Risk assessment of thyroid follicular cell tumors. Environmental Health Perspectives, 106(8), 447–457. https://doi.org/10.1289/ehp.98106447
Holbech, H., Matthiessen, P., Hansen, M., Schüürmann, G., Knapen, D., Reuver, M., Flamant, F., Sachs, L., Kloas, W., Hilscherova, K., Leonard, M., Arning, J., Strauss, V., Iguchi, T., & Baumann, L. (2020). ERGO: Breaking down the wall between human health and environmental testing of endocrine disrupters. International Journal of Molecular Sciences, 21(8). https://doi.org/10.3390/ijms21082954
Houbrechts, A. M., Delarue, J., Gabriëls, I. J., Sourbron, J., & Darras, V. M. (2016). Permanent deiodinase type 2 Deficiency strongly perturbs zebrafish development, growth, and fertility. Endocrinology, 157(9), 3668–3681.https://doi.org/10.1210/en.2016-1077
Houbrechts, A. M., Vergauwen, L., Bagci, E., Van houcke, J., Heijlen, M., Kulemeka, B., Hyde, D. R., Knapen, D., & Darras, V. M. (2016). Deiodinase knockdown affects zebrafish eye development at the level of gene expression, morphology and function. Molecular and Cellular Endocrinology, 424, 81–93. https://doi.org/10.1016/j.mce.2016.01.018
Hornung, M. W., Degitz, S. J., Korte, L. M., Olson, J. M., Kosian, P. A., Linnum, A. L., & Tietge, J. E. (2010). Inhibition of Thyroid Hormone Release from Cultured Amphibian Thyroid Glands by Methimazole, 6-Propylthiouracil, and Perchlorate. Toxicological Sciences, 118(1), 42–51. https://doi.org/10.1093/toxsci/kfq166
Klein, R. Z., & Mitchell, M. L. (1999). Maternal Hypothyroidism and Child Development. Hormone Research in Paediatrics, 52(2), 55–59. https://doi.org/10.1159/000023435
Klein, R. Z., Sargent, J. D., Larsen, P. R., Waisbren, S. E., Haddow, J. E., & Mitchell, M. L. (2001). Relation of severity of maternal hypothyroidism to cognitive development of offspring. Journal of Medical Screening, 8(1), 18–20. https://doi.org/10.1136/jms.8.1.18
Komoike Y, Matsuoka M, Kosaki K. 2013. Potential Teratogenicity of Methimazole: Exposure of Zebrafish Embryos to Methimazole Causes Similar Developmental Anomalies to Human Methimazole Embryopathy. Birth Defects Research Part B-Developmental and Reproductive Toxicology 98(3):222-229.
Lalone, C. A., Villeneuve, D. L., Doering, J. A., Blackwell, B. R., Transue, T. R., Simmons, C. W., Swintek, J., Degitz, S. J., Williams, A. J., and Ankley, G. T. (2018). Evidence for cross species extrapolation of mammalian-based high-throughput screening assay results. Environ. Sci. Technol. 52, 13960–13971
Lasley, S. M., & Gilbert, M. E. (2011). Developmental thyroid hormone insufficiency reduces expression of brain-derived neurotrophic factor (BDNF) in adults but not in neonates. Neurotoxicology and Teratology, 33(4), 464–472. https://doi.org/10.1016/j.ntt.2011.04.001
Leonard, J. A., Tan, Y.-M., Gilbert, M., Isaacs, K., & El-Masri, H. (2016). Estimating Margin of Exposure to Thyroid Peroxidase Inhibitors Using High-Throughput in vitro Data, High-Throughput Exposure Modeling, and Physiologically Based Pharmacokinetic/Pharmacodynamic Modeling. Toxicological Sciences, 151(1), 57–70. https://doi.org/10.1093/toxsci/kfw022
Li Z, Ptak D, Zhang L, Walls EK, Zhong W, Leung YF. 2012. Phenylthiourea Specifically Reduces Zebrafish Eye Size. Plos One 7(6).
Maack G, Segner H. 2003. Morphological development of the gonads in zebrafish. Journal of Fish Biology 62(4):895-906.
Marelli, F., Carra, S., Agostini, M., Cotelli, F., Peeters, R., Chatterjee, K., & Persani, L. (2016). Patterns of thyroid hormone receptor expression in zebrafish and generation of a novel model of resistance to thyroid hormone action. Molecular and Cellular Endocrinology, 424, 102–117. https://doi.org/10.1016/j.mce.2016.01.020
Molla, M. H. R., Hasan, M. T., Jang, W. J., Soria Diaz, C. D., Appenteng, P., Marufchoni, H., Jahan, B., & Brown, C. L. (2019). Thyroid hormone-induced swim bladder and eye maturation are transduced by IGF-1 in zebrafish embryos. Aquaculture Research, 50(11), 3462–3470. https://doi.org/10.1111/are.14305
Morris AC, Fadool JM. 2005. Studying rod photoreceptor development in zebrafish. Physiology & Behavior 86(3):306-313.
Nelson, K. R., Schroeder, A. L., Ankley, G. T., Blackwell, B. R., Blanksma, C., Degitz, S. J.,Flynn, K. M., Jensen, K. M., Johnson, R. D., Kahl, M. D., Knapen, D., Kosian, P. A., Milsk, R. Y., Randolph, E. C., Saari, T., Stinckens, E., Vergauwen, L., & Villeneuve, D. L. (2016). Impaired anterior swim bladder inflation following exposure to the thyroid peroxidase inhibitor 2-mercaptobenzothiazole part I: Fathead minnow. Aquatic Toxicology, 173, 192–203. https://doi.org/10.1016/j.aquatox.2015.12.024
Opitz, R., Antonica, F., & Costagliola, S. (2013). New Model Systems to Illuminate Thyroid Organogenesis. Part I: An Update on the Zebrafish Toolbox. European Thyroid Journal, 2(4), 229–242. https://doi.org/10.1159/000357079
Paul, K. B., Hedge, J. M., Macherla, C., Filer, D. L., Burgess, E., Simmons, S. O., Crofton, K. M., & Hornung, M. W. (2013). Cross-species analysis of thyroperoxidase inhibition by xenobiotics demonstrates conservation of response between pig and rat. Toxicology, 312(1), 97–107. https://doi.org/10.1016/j.tox.2013.08.006
Taurog, A. (1999). Molecular evolution of thyroid peroxidase. Biochimie, 81(5), 557–562. https://doi.org/10.1016/S0300-9084(99)80110-2
van Herck, S. L. J., Geysens, S., Delbaere, J., & Darras, V. M. (2013). Regulators of thyroid hormone availability and action in embryonic chicken brain development. General and Comparative Endocrinology, 190, 96–104. https://doi.org/10.1016/j.ygcen.2013.05.003
Vergauwen, L., Cavallin, J. E., Ankley, G. T., Bars, C., Gabriëls, I. J., Michiels, E. D. G., Fitzpatrick, K. R., Periz-Stanacev, J., Randolph, E. C., Robinson, S. L., Saari, T. W., Schroeder, A. L., Stinckens, E., Swintek, J., van Cruchten, S. J., Verbueken, E., Villeneuve, D. L., & Knapen, D. (2018). Gene transcription ontogeny of hypothalamic-pituitary-thyroid axis development in early-life stage fathead minnow and zebrafish. General and Comparative Endocrinology, 266, 87–100. https://doi.org/10.1016/j.ygcen.2018.05.001
Viets, K., Eldred, K. C., & Johnston, R. J. (2016). Mechanisms of Photoreceptor Patterning in Vertebrates and Invertebrates. Trends in Genetics, 32(10), 638–659. https://doi.org/10.1016/j.tig.2016.07.004
Vickers, A. E. M., Heale, J., Sinclair, J. R., Morris, S., Rowe, J. M., & Fisher, R. L. (2012). Thyroid organotypic rat and human cultures used to investigate drug effects on thyroid function, hormone synthesis and release pathways. Toxicology and Applied Pharmacology, 260(1), 81–88. https://doi.org/10.1016/j.taap.2012.01.029
Nelson K, Schroeder A, Ankley G, Blackwell B, Blanksma C, Degitz S, Flynn K, Jensen K, Johnson R, Kahl M et al. . 2016. Impaired anterior swim bladder inflation following exposure to the thyroid peroxidase inhibitor 2-mercaptobenzothiazole part I: Fathead minnow. Aquatic Toxicology 173:192-203.
Racheva K, Totev T, Natchev E, Bocheva N, Beirne R, Zlatkova M. 2020. Color discrimination assessment in patients with hypothyroidism using the farnsworth-munsell 100 hue test. Journal of the Optical Society of America a-Optics Image Science and Vision. 37(4):A18-A25.
Raymond PA, Barthel LK, Curran GA. 1995. DEVELOPMENTAL PATTERNING OF ROD AND CONE PHOTORECEPTORS IN EMBRYONIC ZEBRAFISH. Journal of Comparative Neurology 359(4):537-550.
Rehberger, K., Baumann, L., Hecker, M., & Braunbeck, T. (2018). Intrafollicular thyroid hormone staining in whole-mount zebrafish (Danio rerio) embryos for the detection of thyroid hormone synthesis disruption. Fish Physiology and Biochemistry, 44(3), 997–1010. https://doi.org/10.1007/s10695-018-0488-yReider M, Connaughton VP. 2014. Effects of Low-Dose Embryonic Thyroid Disruption and Rearing Temperature on the Development of the Eye and Retina in Zebrafish. Birth Defects Research Part B-Developmental and Reproductive Toxicology 101(5):347-354.
Roberts, M. R., Srinivas, M., Forrest, D., De Escobar, G. M., & Reh, T. A. (2006). Making the gradient: Thyroid hormone regulates cone opsin expression in the develoninn mouse retina. Proceedings of the National Academy of Sciences of the United States of America, 103(16), 6218–6223. https://doi.org/10.1073/pnas.0509981103
Schmitt EA, Dowling JE. 1999. Early retinal development in the zebrafish, Danio rerio: Light and electron microscopic analyses. Journal of Comparative Neurology 404(4):515-536.
Shibutani, M., Woo, G.-H., Fujimoto, H., Saegusa, Y., Takahashi, M., Inoue, K., Hirose, M., & Nishikawa, A. (2009). Assessment of developmental effects of hypothyroidism in rats from in utero and lactation exposure to anti-thyroid agents. Reproductive Toxicology, 28(3), 297–307. https://doi.org/10.1016/j.reprotox.2009.04.011
Stinckens E, Vergauwen L, Schroeder A, Maho W, Blackwell B, Witters H, Blust R, Ankley G, Covaci A, Villeneuve D et al. . 2016. Impaired anterior swim bladder inflation following exposure to the thyroid peroxidase inhibitor 2-mercaptobenzothiazole part II: Zebrafish. Aquatic Toxicology 173:204-217.
Stinckens, E., Vergauwen, L., Blackwell, B. R., Ankley, G. T., Villeneuve, D. L., & Knapen, D. (2020). Effect of Thyroperoxidase and Deiodinase Inhibition on Anterior Swim Bladder Inflation in the Zebrafish. Environmental Science and Technology, 54(10), 6213–6223. https://doi.org/10.1021/acs.est.9b07204
Suzuki, S. C., Bleckert, A., Williams, P. R., Takechi, M., Kawamura, S., & Wong, R. O. L. (2013). Cone photoreceptor types in zebrafish are generated by symmetric terminal divisions of dedicated precursors. Proceedings of the National Academy of Sciences of the United States of America, 110(37), 15109–15114. https://doi.org/10.1073/pnas.1303551110
Walter KM, Miller GW, Chen XP, Yaghoobi B, Puschner B, Lein PJ. 2019. Effects of thyroid hormone disruption on the ontogenetic expression of thyroid hormone signaling genes in developing zebrafish (Danio rerio). General and Comparative Endocrinology 272:20-32.
Wang, J.X., Shi, G.H., Yao, J.Z., Sheng, N., Cui, R.N., Su, Z.B., Guo, Y., Dai, J.Y., 2020. Perfluoropolyether carboxylic acids (novel alternatives to PFOA) impair zebrafish posterior swim bladder development via thyroid hormone disruption. Environment International 134.
Zoeller, R. T., Tan, S. W., & Tyl, R. W. (2007). General Background on the Hypothalamic-Pituitary-Thyroid (HPT) Axis. Critical Reviews in Toxicology, 37(1–2), 11–53. https://doi.org/10.1080/10408440601123446